Drug: Tinzaparin sodium (USAN)
KEGG drug D06398
Also called: Innohep (TN)

Efficacy:
- Anticoagulant, Antithrombin III activator

Targets:
- SERPINC1 (AT3)

Pathways of the targets:
- Complement and coagulation cascades (hsa04610)

Class:
- Blood modifier agent
- DG01950  Antithrombotic agent
- DG01709  Heparin anticoagulant

Classification:
- Anatomical Therapeutic Chemical (ATC) classification > B BLOOD AND BLOOD FORMING ORGANS > B01 ANTITHROMBOTIC AGENTS > B01A ANTITHROMBOTIC AGENTS > B01AB Heparin group > B01AB10 Tinzaparin
- Drug groups > Blood modifier agent > DG01950  Antithrombotic agent > DG01709  Heparin anticoagulant > DG00150  Heparin
- Target-based classification of drugs > Peptidases and inhibitors > Peptidase inhibitors > Serpin family > SERPINC1 (AT3)
- New drug approvals in the USA [br08319.html] > New molecular entities and new therapeutic biological products
- New drug approvals in the USA, Europe and Japan [br08328.html] > Approval dates by FDA, EMA and PMDA

Comment:
- Low molecular weight heparin (LMWH)
- ATC code: B01AB10
- Chemical structure group: DG00150
- Product (DG00150): D02112<JP/US> D04427<JP> D03674<JP/US> D04977<JP> D03353<JP/US>

Cross-references:
- CAS: 9041-08-1
- PubChem: 47208055
- J-GLOBAL: J209.198D
